Lipoprotein biosynthesis (diacylglyceryl transfer) in Corynebacterium glutamicum (strain ATCC 13032 / DSM 20300 / JCM 1318 / BCRC 11384 / CCUG 27702 / LMG 3730 / NBRC 12168 / NCIMB 10025 / NRRL B-2784 / 534)

Class: Protein modification

Member: Phosphatidylglycerol--prolipoprotein diacylglyceryl transferase, gene lgt (Cgl2090), UniProt Q8NNU2, EC 2.5.1.145
  L-cysteinyl-[prolipoprotein] + a 1,2-diacyl-sn-glycero-3-phospho-(1'-sn-glycerol) = an S-1,2-diacyl-sn-glyceryl-L-cysteinyl-[prolipoprotein] + sn-glycerol 1-phosphate + H(+) [RHEA:56712]
  Location: Cell membrane; Multi-pass membrane protein
  Function: Catalyzes the transfer of the diacylglyceryl group from phosphatidylglycerol to the sulfhydryl group of the N-terminal cysteine of a prolipoprotein, the first step in the formation of mature lipoproteins.
  Evidence for the pathway: by sequence model
